acetate and ATP formation from acetyl-CoA I

Organisms with evidence: Thermotoga maritima, Syntrophotalea acetylenica, Mycoplasmoides pneumoniae, Mycoplasmoides pneumoniae, Methanosarcina thermophila, Escherichia coli, Anaerotignum propionicum, Clostridium kluyveri, Clostridium acetobutylicum, Chlamydomonas reinhardtii
Source: PlantCyc 17.0

Identifier: PWY0-1312
Pathway class: Fermentation to Acetate
Part of: pyruvate fermentation to acetate VII; pyruvate fermentation to acetate IV
Expected taxonomic range: Chlorophyta; Archaea; Bacteria
References: PMID 21941, 8830684, 13076, 8557109, 3090435, 8257282

Summary:
General Background Acetate production from acetyl-CoA can occur via several distinct pathways, which are found in different organisms. Many eubacteria and archaebacteria produce acetate from acetyl CoA via a two-step pathway in which acetyl phosphate occurs as an intermediate (see acetate formation from acetyl-CoA I) [PMID 21941]. The second reaction, catalyzed by acetate kinase, results in the generation of ATP from ADP. In many archea [PMID 8830684], some eubacteria (such as Selenomonas ruminantium ), and amitochondriate protists (such as Entamoeba histolytica [PMID 13076] and Giardia intestinalis [PMID 8557109]) acetate is produced from acetyl CoA in a single step via the enzyme acetate-CoA ligase (ADP-forming). In this process, the formation of acetate from acetyl CoA concomitantly produces ATP from ADP (see acetate formation from acetyl-CoA II). A third pathway (acetate formation from acetyl-CoA III (succinate)) is found in a diverse group of organisms, which includes the hydrogenosome-containing trichomonads (such as Tritrichomonas suis and Trichomonas vaginalis [PMID 3090435]), some anaerobic fungi (such as Neocallimastix sp. LM-2[PMID 8257282]), the parasitic helminth Fasciola hepatica [PMID 681067, 421954, 8885873] and the trypanosomatides [PMID 9501211, 15326192]. Theser organisms produce acetate from acetyl CoA by acetyl:succinate CoA-transferase (ASCT), an enzyme that transfers the CoA group from acetyl-CoA to succinate, producing succinyl-CoA. succinyl-CoA is restored to succinate by succinyl-CoA synthetase, a TCA cycle enzyme that generates ATP from ADP. About This Pathway Acetate plays multiple roles in the metabolism of Escherichia coli. In the absence of other substrates acetate can serve as a total source of carbon and energy (see acetate conversion to acetyl-CoA). During sugar fermentation (under anaerobic conditions), acetate is produced and excreted into the medium (by a mechanism that is not yet clearly established) as a major fermentation product. Acetate is also produced during aerobic growth in the presence of glucose. Again, acetate is excreted in significant amounts into the medium, usually to be utilized later, when glucose is depleted. The ack-pta pathway, which is constitutively expressed, can operate in both directions, and participates in both the aerobic utilization of acetate and in its production (both aerobically and anaerobically). Reviewed in Clark, D.P. and John E. Cronan. EcoSal module 3.4.4.

Reaction steps:
1. phosphate + acetyl-CoA <=> acetyl phosphate + coenzyme A (EC 2.3.1.8; PHOSACETYLTRANS-RXN)
   enzyme: phosphate acetyltransferase [Chlamydomonas reinhardtii], encoded by PAT2 (Cre09.g396650.t1.1); located in chloroplast. Note: Although phosphate acetyltransferase (PAT) activity is typically associated with bacteria, there is definite evidence for phosphate acetyltransferase activity in Chlamydomonas reinhardtii. In addition, sequence similarity analysis as well as a number of studies that focus on changes in transcript and metabolite levels suggest that PAT2 is a chloroplast-localized phosphate acetlytransferase in the eukaryotic alga Chlamydomonas reinhardtii [PMID 16452484, 22353371, 20190198]. Nevertheless, no enzymatic activity has been experimentally demonstrated for the protein sequence associated with this record to date.
2. ADP + acetyl phosphate <=> ATP + acetate (EC 2.7.2.15, 2.7.2.1; ACETATEKIN-RXN)
   enzyme: acetate kinase [Chlamydomonas reinhardtii], encoded by ACK1 (Cre09.g396700.t1.1); located in chloroplast; evidence: PMID 16452484, 17932292, 20190198. Note: ACK1 is assumed to act as an acetate kinase [PMID 16452484, 22353371]. There is definite evidence for acetate kinase activity in Chlamydomonas reinhardtii, but, to date, no explicit evidence links this protein sequence to the experimentally observed activity. ACK1 has a potential N-terminalal organelle targeting sequence which would be consistent with its observed chloroplast localization.

Genes (2): PAT2, ACK1
